Variations in plasma concentrations of tamoxifen metabolites and the effects of genetic polymorphisms on tamoxifen metabolism in Korean patients with breast cancer
Variations in plasma concentrations of tamoxifen metabolites and the effects of genetic polymorphisms on tamoxifen metabolism in Korean patients with breast cancer. Hye In Woo, et al. Oncotarget. 2017 Nov 21;8(59):100296-100311. PMC5725021, F1

Tamoxifen is demethylated to N desmethyltamoxifen (NDM) mainly by CYP3A4/5. A relatively smaller proportion of tamoxifen is converted by CYP2D6 to 4-hydroxytamoxifen (4-OH tamoxifen). NDM is metabolized to endoxifen by CYP2D6, and 4-OH tamoxifen is metabolized to endoxifen by CYP3A4 []. In addition to these enzymes, various CYP enzymes (e.g., CYP1A2, CYP2C9, etc.) are involved in the metabolism of tamoxifen. Tamoxifen and its metabolites are further inactivated by UDP-glucuronosyltransferases (UGTs) and sulfotransferases (SULTs) [, ].

Automatic matches of the figure's words to Homo sapiens gene names (unchecked): CYP2D6, CYP3A4, TBXAS1
